impaired, Development leads to Decrease, Number of worker bees
Key event relationship 572, AOP-Wiki
Upstream event: impaired, Development
Downstream event: Decrease, Number of worker bees

Part of:
- Suppression of immune system contributes to impaired development and leads to colony loss/failure (AOP 84)